Glycopyrronium tosylate (USAN)
KEGG drug D10939
Also called: Glycopyrronium tosilate hydrate (JAN); Glycopyrronium tosylate monohydrate; Qbrexza (TN); Rapifort (TN)

Properties:
- Formula: C19H28NO3. C7H7O3S. H2O
- Exact mass: 507.2291
- Mol weight: 507.64

Efficacy:
- Muscarinic acetylcholine receptor antagonist

Pathways of the targets:
- Neuroactive ligand-receptor interaction (hsa04080)
- Cholinergic synapse (hsa04725)

Class:
- Neuropsychiatric agent
- DG01491  Muscarinic cholinergic receptor antagonist

Classification:
- Anatomical Therapeutic Chemical (ATC) classification > D DERMATOLOGICALS > D11 OTHER DERMATOLOGICAL PREPARATIONS > D11A OTHER DERMATOLOGICAL PREPARATIONS > D11AA Antihidrotics > D11AA01 Glycopyrronium
- USP drug classification > Dermatological Agents > Dermatological Agents, Other > Dermatological Agents, Miscellaneous > Glycopyrronium
- Therapeutic category of drugs in Japan > 1  Agents affecting nervous system and sensory organs > 12  Agents affecting peripheral nervous system > 125  Diaphoretics, anhidrotics > 1259  Others
- Drug groups > Neuropsychiatric agent > DG01491  Muscarinic cholinergic receptor antagonist > DG02467  Glycopyrronium
- Target-based classification of drugs > G Protein-coupled receptors > Rhodopsin family > Acetylcholine (muscarinic) > CHRM
- New drug approvals in Japan [br08318.html] > Drugs with new active ingredients

Comment:
- Treatment of hyperhidrosis
- Therapeutic category: 1259
- ATC code: D11AA01
- Chemical structure group: DG02467
- Product (DG02467): D00540<JP/US> D10939<JP/US>

Cross-references:
- CAS: 1624259-25-1
- PubChem: 342581793
